# SYK
Organism: Homo sapiens

Complexes listed under this subunit:
- FCER1G x6, SYK x6 [PDB; PDB:7q5t]
- TYROBP x6, SYK x6 [PDB; PDB:7q5w]
- SYK x2 [PDB; PDB:8xq2, PDB:6vov, PDB:3fqh, PDB:5y5u, PDB:8wyw, PDB:4xg3, PDB:7sa7, PDB:7q63]